Pathway: 1-deoxy-D-xylulose 5-phosphate biosynthesis
Organism: Pectobacterium carotovorum subsp. carotovorum (strain PC1)

Class: Metabolic intermediate biosynthesis

Sub-pathway: 1-deoxy-D-xylulose 5-phosphate from D-glyceraldehyde 3-phosphate and pyruvate
Step 1 of 1: 1-deoxy-D-xylulose-5-phosphate synthase, gene dxs (PC1_1030), UniProt C6DB37, EC 2.2.1.7
  D-glyceraldehyde 3-phosphate + pyruvate + H(+) = 1-deoxy-D-xylulose 5-phosphate + CO2 [RHEA:12605]
  Cofactors: Mg(2+), thiamine diphosphate
  Evidence for the pathway: by sequence model
